Pathway: peptidoglycan biosynthesis
Organism: Ruminiclostridium cellulolyticum (strain ATCC 35319 / DSM 5812 / JCM 6584 / H10) (Clostridium cellulolyticum)

Class: Cell wall biogenesis

Member: D-alanine--D-alanine ligase, gene ddl (Ccel_0283), UniProt B8I590, EC 6.3.2.4
  2 D-alanine + ATP = D-alanyl-D-alanine + ADP + phosphate + H(+) [RHEA:11224]
  Cofactors: Mg(2+), Mn(2+)
  Location: Cytoplasm
  Evidence for the pathway: by sequence model
Member: UDP-N-acetylmuramoylalanine--D-glutamate ligase, gene murD (Ccel_1726), UniProt B8I2T4, EC 6.3.2.9
  UDP-N-acetyl-alpha-D-muramoyl-L-alanine + D-glutamate + ATP = UDP-N-acetyl-alpha-D-muramoyl-L-alanyl-D-glutamate + ADP + phosphate + H(+) [RHEA:16429]
  Location: Cytoplasm
  Function: Cell wall formation. Catalyzes the addition of glutamate to the nucleotide precursor UDP-N-acetylmuramoyl-L-alanine (UMA).
  Evidence for the pathway: by sequence model
Member: UDP-N-acetylglucosamine--N-acetylmuramyl-(pentapeptide) pyrophosphoryl-undecaprenol N-acetylglucosamine transferase, gene murG (Ccel_0483), UniProt B8I6H3, EC 2.4.1.227
  di-trans,octa-cis-undecaprenyl diphospho-N-acetyl-alpha-D-muramoyl-L-alanyl-D-glutamyl-meso-2,6-diaminopimeloyl-D-alanyl-D-alanine + UDP-N-acetyl-alpha-D-glucosamine = di-trans,octa-cis-undecaprenyl diphospho-[N-acetyl-alpha-D-glucosaminyl-(1->4)]-N-acetyl-alpha-D-muramoyl-L-alanyl-D-glutamyl-meso-2,6-diaminopimeloyl-D-alanyl-D-alanine + UDP + H(+) [RHEA:31227]
  Location: Cell membrane; Peripheral membrane protein; Cytoplasmic side
  Function: Cell wall formation. Catalyzes the transfer of a GlcNAc subunit on undecaprenyl-pyrophosphoryl-MurNAc-pentapeptide (lipid intermediate I) to form undecaprenyl-pyrophosphoryl-MurNAc-(pentapeptide)GlcNAc (lipid intermediate II).
  Evidence for the pathway: by sequence model
